enterotoxin B, staphylococcal
organism not stated, Comparative Toxicogenomics Database, MeSH C031818

Effects on cell and tissue processes:
- enterotoxin B, staphylococcal affects positive regulation of natural killer cell activation, in Killer Cells, Natural (PMID 22646800)
- enterotoxin B, staphylococcal affects positive regulation of T cell activation, in T-Lymphocytes (PMID 22646800)
